MNXR159399: 2-lysophosphatidylethanolamine O-acyl transferase (14:0/18:2(9Z,12Z))

Reaction: Phosphatidylethanolamine(14:0/18:2(9Z,12Z)) + CoA = 1-tetradecanoyl-sn-glycero-3-phosphoethanolamine + (9Z,12Z)-octadecadienoyl-CoA
Not balanced or not checked.

The same reaction in each source database:
- BiGG LPEAT_MYRS_LNA_sn2_c (2-lysophosphatidylethanolamine O-acyl transferase (14:0/18:2(9Z,12Z))): Coenzyme A + Phosphatidylethanolamine(14:0/18:2(9Z,12Z)) = Linoleic coenzyme A + 1-Acyl-sn-glycero-3-phosphoethanolamine (n-C14:0)
